Reaction: Acceptor + Methylglutaryl-CoA <-> Reduced acceptor + 2,3-Dehydromethylglutaryl-CoA (SABIO-RK)

Homo sapiens: medium-chain-acyl-CoA dehydrogenase (EC 1.3.8.7), GCDH (Q92947). Source: Alternate substrates of human glutaryl-CoA dehydrogenase: structure and reactivity of substrates, and identification of a novel 2-enoyl-CoA product (PMID 11802727).
  Acceptor + Methylglutaryl-CoA => 2,3-Dehydromethylglutaryl-CoA + Reduced acceptor; rate law Michaelis-Menten; recombinant; pH 8, 25 °C; kcat 8 ± 0.6 s^-1, kcat/Km(Methylglutaryl-CoA) 4e+05 M^-1 s^-1, Km(Methylglutaryl-CoA) 2.01e-05 ± 5.1e-06 M, concentration(Methylglutaryl-CoA) 0 to 3e-05 M, concentration(Acceptor) 0.0002 M